Operon: bamE
Species: Escherichia coli K-12 MG1655
Database: RegulonDB 14.5
Location: 2753605-2753946, forward strand
Promoter sequences: the transcription start is the capital letter

Genes in order:
1. bamE (b2617): outer membrane protein assembly factor BamE

Transcription units:
- bamE, from promoter bamEp (sigma24), start -119 from bamE, sequence ggcgaatgcgaaagaactgcttgcagcgtaaacttttttcctgcttcacggtcagagtaaAcagcaaaacgccgtaagacc; repressed by NsrR, CpxR-phosphorylated. Unrated evidence.
